Comparison of whole exome sequencing in circulating tumor cells of primitive and metastatic nasopharyngeal carcinoma
Comparison of whole exome sequencing in circulating tumor cells of primitive and metastatic nasopharyngeal carcinoma. Jinyuan Si, et al. Transl Cancer Res. 2020 Jul;9(7):4080-4092. PMC8798411, F5

Pathway diagram summarizing the mutated genes in patient K05734. The graph shows that PCDHGA10, SRA1, ZNF family numbers, CNOT1 and WNK1 gene alterations are involved in the signaling pathways.

Candidate Homo sapiens genes, from OCR of the figure and alias matching: PCDHGA10, PCDHA8, PCDHA6, CENPM, PCDHB16, PCDHGA2, WNK1, PCDHB13, RANBP2, BCR, WWTR1, SRA1, NUP50, ETS2, KRT18, ZNF880, ZNF492, ZNF479, CNOT1, PABPC1, PABPC3, CASP12, CASP7, ZNF626, ZNF117, ZNF778, GAB2
